STT3B: innate immunity interactions
Curated in InnateDB. Organism: Homo sapiens.

- Complex of 22 interactors (physical association). anti tag coimmunoprecipitation, epithelial cell, embryonic kidney cell line, PMID 21903422
- Complex of 28 interactors (physical association). anti tag coimmunoprecipitation, epithelial cell, embryonic kidney cell line, PMID 21903422